Curated chemical-gene interactions, Comparative Toxicogenomics Database
Organism: Mus musculus

The compound results in decreased expression of mRNA:
- Adam8, Aldh1a2, Ampd3, Apol7a, Atp13a3, Atp2c1, Bnip2, Cfb, Chtop, Cpsf4, Cwc22, Cyp21a1, Cyth2, Dnm2, Emc6, Esr1, Gadd45a, Grn, Gss, H2-Q5, Hsd17b2, Hyou1, Ifit1bl1, Ikzf5, Irf7, Ly6e, Map4k5, Mrpl55, Msx2, Nptn, Oasl1, Oxtr, P4ha3, Per1, Pla2g2e, Pmepa1, Prxl2a, Psca, Psme2, Ptgs2, Pttg1, Rnf10, Rrp9, Rubcn, Serpinb6b, Slc25a13, Slc26a4, Snrpb2, Sprr2b, Sprr2g, Stk11, Swi5, Tmed2, Tpm3, Trabd, Ube2f, Vcan, Wdfy1, Wdr1, Wfdc16 (PMID 30077407)
- Il10, Il1b, Tnf (PMID 11237202)
- Cyp1a2, Cyp2e1 (PMID 19370779)

The compound results in increased expression of mRNA:
- Actb, Arpp19, Bmal1, Ccna2, Cdk2ap2, Cidec, Cnbp, Cox8b, Crtac1, Cryz, Cul3, Eif3i, Fgfr2, Gar1, Gnas, Gngt2, Gtf2h2, Guk1, Hcfc1r1, Hnmt, Hnrnpd, Khk, Lipe, Lrrc40, Ly6a, Ly6c1, Maged2, Slc60a1, Moap1, Mpv17, Mrpl21, Msantd4, Myg1, Nfya, Ntan1, Poglut1, Polr2i, Ppp5c, Prg2, Rabac1, Retn, Rpl22, Rps2-ps10, Rsrc2, S100a16, S100a8, Scube1, Sh3bgr, Slc5a11, SPRR2A, Tcp1, Tdrd7, Tgif1, Tm4sf1, Tmem161a, Tmpo, Tnni2, Ttc23, Tubgcp2 (PMID 30077407)

The compound results in decreased expression of protein:
- Cyb5a, Cyp1a2, Cyp2e1 (PMID 19370779)
- Ccnd1, Jun (PMID 12584176)
- Tnf (PMID 11237202)

The compound results in increased expression of protein:
- Hmox1, Nqo1 (PMID 30316844)

The compound affects the expression of mRNA:
- Lsm14a (PMID 30077407)

The compound affects the localization of protein:
- Nfe2l2 (PMID 30316844)

The compound results in decreased activity of protein:
- Pon2 (PMID 16332370)

Interactions in context:
- [the compound co-treated with Estradiol] results in increased expression of ACTB mRNA (PMID 30077407)
- [the compound co-treated with Estradiol] results in increased expression of ADAM8 mRNA (PMID 30077407)
- [the compound co-treated with Estradiol] results in increased expression of ALDH1A2 mRNA (PMID 30077407)
- the compound inhibits the reaction [[Air Pollutants results in increased abundance of Particulate Matter] which results in decreased expression of APOE mRNA] (PMID 20932730)
- [the compound co-treated with Estradiol] results in increased expression of APOL7A mRNA (PMID 30077407)
- [the compound co-treated with Estradiol] results in increased expression of ARPP19 mRNA (PMID 30077407)
- [the compound co-treated with Estradiol] results in decreased expression of ATP13A3 mRNA (PMID 30077407)
- [the compound co-treated with Estradiol] results in increased expression of ATP2C1 mRNA (PMID 30077407)
- the compound inhibits the reaction [Chlorpyrifos results in increased expression of BAX protein] (PMID 32120800)
- the compound inhibits the reaction [Malathion results in increased expression of BAX protein] (PMID 32120800)
- BMAL1 protein affects the reaction [the compound affects the localization of NFE2L2 protein] (PMID 30316844)
- BMAL1 protein affects the reaction [the compound inhibits the reaction [Hydrogen Peroxide results in decreased expression of COX2 protein]] (PMID 30316844)
- BMAL1 protein affects the reaction [the compound inhibits the reaction [Hydrogen Peroxide results in decreased expression of ND1 protein]] (PMID 30316844)
- BMAL1 protein affects the reaction [the compound inhibits the reaction [Hydrogen Peroxide results in decreased expression of UQCRC2 protein]] (PMID 30316844)
- BMAL1 protein affects the reaction [the compound results in increased expression of HMOX1 protein] (PMID 30316844)
- BMAL1 protein affects the reaction [the compound results in increased expression of NQO1 protein] (PMID 30316844)
- [the compound co-treated with Estradiol] results in decreased expression of BMAL1 mRNA (PMID 30077407)
- [the compound co-treated with Estradiol] results in increased expression of BNIP2 mRNA (PMID 30077407)
- the compound inhibits the reaction [[Air Pollutants results in increased abundance of Particulate Matter] which results in decreased expression of C3 mRNA] (PMID 20932730)
- the compound inhibits the reaction [[Air Pollutants results in increased abundance of Particulate Matter] which results in increased expression of CASP8 mRNA] (PMID 20932730)
- the compound inhibits the reaction [[Air Pollutants results in increased abundance of Particulate Matter] which results in decreased expression of CAT mRNA] (PMID 20932730)
- the compound inhibits the reaction [Chlorpyrifos results in decreased activity of CAT protein] (PMID 32120800)
- the compound inhibits the reaction [Malathion results in decreased activity of CAT protein] (PMID 32120800)
- [the compound co-treated with Estradiol] results in increased expression of CCNA2 mRNA (PMID 30077407)
- the compound inhibits the reaction [[Air Pollutants results in increased abundance of Particulate Matter] which results in increased expression of CD14 mRNA] (PMID 20932730)
- [the compound co-treated with Estradiol] results in decreased expression of CDK2AP2 mRNA (PMID 30077407)
- [the compound co-treated with Estradiol] results in increased expression of CFB mRNA (PMID 30077407)
- [the compound co-treated with Estradiol] results in decreased expression of CHTOP mRNA (PMID 30077407)
- [the compound co-treated with Estradiol] results in increased expression of CNBP mRNA (PMID 30077407)
- the compound inhibits the reaction [Hydrogen Peroxide results in decreased expression of COX2 protein] (PMID 30316844)
- [the compound co-treated with Estradiol] results in decreased expression of COX8B mRNA (PMID 30077407)
- [the compound co-treated with Estradiol] results in decreased expression of CPSF4 mRNA (PMID 30077407)
- [the compound co-treated with Estradiol] results in increased expression of CRTAC1 mRNA (PMID 30077407)
- [the compound co-treated with Estradiol] results in increased expression of CRYZ mRNA (PMID 30077407)
- [the compound co-treated with Estradiol] results in increased expression of CUL3 mRNA (PMID 30077407)
- [the compound co-treated with Estradiol] results in decreased expression of CWC22 mRNA (PMID 30077407)
- the compound inhibits the reaction [Malathion results in increased expression of CYBB protein] (PMID 32120800)
- [the compound co-treated with Estradiol] results in increased expression of CYP21A1 mRNA (PMID 30077407)
- [the compound co-treated with Estradiol] results in decreased expression of CYTH2 mRNA (PMID 30077407)
- [the compound co-treated with Estradiol] results in increased expression of DNM2 mRNA (PMID 30077407)
- the compound inhibits the reaction [Malathion results in increased expression of DUOX1 protein] (PMID 32120800)
- [the compound co-treated with Estradiol] results in decreased expression of EIF3I mRNA (PMID 30077407)
- [the compound co-treated with Estradiol] results in increased expression of EMC6 mRNA (PMID 30077407)
- [the compound co-treated with Estradiol] results in decreased expression of ESR1 mRNA (PMID 30077407)
- the compound inhibits the reaction [[Air Pollutants results in increased abundance of Particulate Matter] which results in increased expression of FADD mRNA] (PMID 20932730)
- [the compound co-treated with Estradiol] results in decreased expression of FGFR2 mRNA (PMID 30077407)
- [the compound co-treated with Estradiol] results in decreased expression of GADD45A mRNA (PMID 30077407)
- [the compound co-treated with Estradiol] results in decreased expression of GAR1 mRNA (PMID 30077407)
- [the compound co-treated with Estradiol] results in decreased expression of GNAS mRNA (PMID 30077407)
- [the compound co-treated with Estradiol] results in decreased expression of GNGT2 mRNA (PMID 30077407)
- the compound inhibits the reaction [Diethylhexyl Phthalate results in increased expression of GOT1 protein] (PMID 37753369)
- the compound inhibits the reaction [Diethylhexyl Phthalate results in increased expression of GPT protein] (PMID 37753369)
- [the compound co-treated with Estradiol] results in decreased expression of GRN mRNA (PMID 30077407)
- [the compound co-treated with Estradiol] results in decreased expression of GSS mRNA (PMID 30077407)
- [the compound co-treated with Estradiol] results in decreased expression of GTF2H2 mRNA (PMID 30077407)
- [the compound co-treated with Estradiol] results in decreased expression of GUK1 mRNA (PMID 30077407)
- the compound inhibits the reaction [Malathion results in decreased expression of GZMB protein] (PMID 32120800)
- [the compound co-treated with Estradiol] results in decreased expression of H2-Q5 mRNA (PMID 30077407)
- [the compound co-treated with Estradiol] results in decreased expression of HCFC1R1 mRNA (PMID 30077407)
- [the compound co-treated with Estradiol] results in decreased expression of HNMT mRNA (PMID 30077407)
- [the compound co-treated with Estradiol] results in decreased expression of HNRNPD mRNA (PMID 30077407)
- [the compound co-treated with Estradiol] results in increased expression of HSD17B2 mRNA (PMID 30077407)
- [the compound co-treated with Estradiol] results in increased expression of IFIT1BL1 mRNA (PMID 30077407)
- the compound inhibits the reaction [Malathion results in decreased expression of IFNG protein] (PMID 32120800)
- [the compound co-treated with Estradiol] results in increased expression of IKZF5 mRNA (PMID 30077407)
- the compound inhibits the reaction [[Air Pollutants results in increased abundance of Particulate Matter] which results in increased expression of IL19 mRNA] (PMID 20932730)
- the compound inhibits the reaction [[Air Pollutants results in increased abundance of Particulate Matter] which results in increased expression of IL1B mRNA] (PMID 20932730)
- the compound inhibits the reaction [Malathion results in decreased expression of IL2 protein] (PMID 32120800)
- the compound inhibits the reaction [Malathion results in decreased expression of IL4 protein] (PMID 32120800)
- the compound inhibits the reaction [[Air Pollutants results in increased abundance of Particulate Matter] which results in increased expression of IL6 mRNA] (PMID 20932730)
- the compound inhibits the reaction [Chlorpyrifos results in decreased expression of IL6 protein] (PMID 32120800)
- [the compound co-treated with Estradiol] results in increased expression of IRF7 mRNA (PMID 30077407)
- [the compound co-treated with Estradiol] results in decreased expression of KHK mRNA (PMID 30077407)
- [the compound co-treated with Estradiol] results in decreased expression of LIPE mRNA (PMID 30077407)
- [the compound co-treated with Estradiol] results in increased expression of LRRC40 mRNA (PMID 30077407)
- [the compound co-treated with Estradiol] results in increased expression of LSM14A mRNA (PMID 30077407)
- [the compound co-treated with Estradiol] results in increased expression of LY6A mRNA (PMID 30077407)
- [the compound co-treated with Estradiol] results in increased expression of LY6E mRNA (PMID 30077407)
- [the compound co-treated with Estradiol] results in increased expression of MAGED2 mRNA (PMID 30077407)
- [the compound co-treated with Estradiol] results in increased expression of MAP4K5 mRNA (PMID 30077407)
- [the compound co-treated with Estradiol] results in decreased expression of MFSD4A mRNA (PMID 30077407)
- [the compound co-treated with Estradiol] results in increased expression of MOAP1 mRNA (PMID 30077407)
- the compound inhibits the reaction [[Air Pollutants results in increased abundance of Particulate Matter] which results in increased expression of MPO mRNA] (PMID 20932730)
- [the compound co-treated with Estradiol] results in decreased expression of MPV17 mRNA (PMID 30077407)
- [the compound co-treated with Estradiol] results in decreased expression of MRPL55 mRNA (PMID 30077407)
- [the compound co-treated with Estradiol] results in decreased expression of MSANTD4 mRNA (PMID 30077407)
- [the compound co-treated with Estradiol] results in decreased expression of MSX2 mRNA (PMID 30077407)
- [the compound co-treated with Estradiol] results in increased expression of MYG1 mRNA (PMID 30077407)
- the compound inhibits the reaction [Hydrogen Peroxide results in decreased expression of ND1 protein] (PMID 30316844)
- [the compound co-treated with Estradiol] results in decreased expression of NFYA mRNA (PMID 30077407)
- the compound inhibits the reaction [[Air Pollutants results in increased abundance of Particulate Matter] which results in increased expression of NOX4 mRNA] (PMID 20932730)
- NR1I3 protein affects the susceptibility to [the compound results in decreased susceptibility to Ethanol] (PMID 24498295)
- [the compound co-treated with Estradiol] results in decreased expression of NTAN1 mRNA (PMID 30077407)
- [the compound co-treated with Estradiol] results in increased expression of OASL1 mRNA (PMID 30077407)
- [the compound co-treated with Estradiol] results in increased expression of OXTR mRNA (PMID 30077407)
- [the compound co-treated with Estradiol] results in increased expression of P4HA3 mRNA (PMID 30077407)
- [the compound co-treated with Estradiol] results in decreased expression of PER1 mRNA (PMID 30077407)
- [the compound co-treated with Estradiol] results in increased expression of PLA2G2E mRNA (PMID 30077407)
- [the compound co-treated with Estradiol] results in increased expression of PMEPA1 mRNA (PMID 30077407)
- [the compound co-treated with Estradiol] results in decreased expression of POGLUT1 mRNA (PMID 30077407)
- [the compound co-treated with Estradiol] results in increased expression of POLR2I mRNA (PMID 30077407)
- [the compound co-treated with Estradiol] results in decreased expression of PPP5C mRNA (PMID 30077407)
- [the compound co-treated with Estradiol] results in decreased expression of PRG2 mRNA (PMID 30077407)
- [the compound co-treated with Estradiol] results in increased expression of PRXL2A mRNA (PMID 30077407)
- [the compound co-treated with Estradiol] results in decreased expression of PSCA mRNA (PMID 30077407)
- [the compound co-treated with Estradiol] results in decreased expression of PSME2 mRNA (PMID 30077407)
- [the compound co-treated with Estradiol] results in increased expression of PTGS2 mRNA (PMID 30077407)
- [the compound co-treated with Estradiol] results in increased expression of PTTG1 mRNA (PMID 30077407)
- [the compound co-treated with Estradiol] results in decreased expression of RABAC1 mRNA (PMID 30077407)
- the compound inhibits the reaction [[Air Pollutants results in increased abundance of Particulate Matter] which results in increased expression of RAG2 mRNA] (PMID 20932730)
- the compound inhibits the reaction [[Air Pollutants results in increased abundance of Particulate Matter] which results in increased expression of RECQL4 mRNA] (PMID 20932730)
- [the compound co-treated with Estradiol] results in decreased expression of RETN mRNA (PMID 30077407)
- [the compound co-treated with Estradiol] results in decreased expression of RNF10 mRNA (PMID 30077407)
- [the compound co-treated with Estradiol] results in increased expression of RPL22 mRNA (PMID 30077407)
- [the compound co-treated with Estradiol] results in decreased expression of RPS2-PS10 mRNA (PMID 30077407)
- [the compound co-treated with Estradiol] results in decreased expression of RRP9 mRNA (PMID 30077407)
- [the compound co-treated with Estradiol] results in increased expression of RSRC2 mRNA (PMID 30077407)
- [the compound co-treated with Estradiol] results in decreased expression of RUBCN mRNA (PMID 30077407)
- [the compound co-treated with Estradiol] results in increased expression of S100A16 mRNA (PMID 30077407)
- [the compound co-treated with Estradiol] results in increased expression of SCUBE1 mRNA (PMID 30077407)
- [the compound co-treated with Estradiol] results in increased expression of SERPINB6B mRNA (PMID 30077407)
- [the compound co-treated with Estradiol] results in increased expression of SH3BGR mRNA (PMID 30077407)
- [the compound co-treated with Estradiol] results in increased expression of SLC25A13 mRNA (PMID 30077407)
- [the compound co-treated with Estradiol] results in increased expression of SLC26A4 mRNA (PMID 30077407)
- [the compound co-treated with Estradiol] results in decreased expression of SLC5A11 mRNA (PMID 30077407)
- [the compound co-treated with Estradiol] results in decreased expression of SNRPB2 mRNA (PMID 30077407)
- [the compound co-treated with Estradiol] results in increased expression of SPRR2A mRNA (PMID 30077407)
- [the compound co-treated with Estradiol] results in increased expression of SPRR2B mRNA (PMID 30077407)
- [the compound co-treated with Estradiol] results in increased expression of SPRR2G mRNA (PMID 30077407)
- [the compound co-treated with Estradiol] results in decreased expression of STK11 mRNA (PMID 30077407)
- [the compound co-treated with Estradiol] results in increased expression of SWI5 mRNA (PMID 30077407)
- [the compound co-treated with Estradiol] results in increased expression of TCP1 mRNA (PMID 30077407)
- [the compound co-treated with Estradiol] results in decreased expression of TDRD7 mRNA (PMID 30077407)
- [the compound co-treated with Estradiol] results in increased expression of TGIF1 mRNA (PMID 30077407)
- the compound inhibits the reaction [[Air Pollutants results in increased abundance of Particulate Matter] which results in increased expression of TLR1 mRNA] (PMID 20932730)
- the compound inhibits the reaction [Malathion results in increased expression of TLR4 protein] (PMID 32120800)
- the compound inhibits the reaction [Chlorpyrifos results in increased expression of TLR7 protein] (PMID 32120800)
- [the compound co-treated with Estradiol] results in increased expression of TMED2 mRNA (PMID 30077407)
- [the compound co-treated with Estradiol] results in decreased expression of TMEM161A mRNA (PMID 30077407)
- [the compound co-treated with Estradiol] results in decreased expression of TMPO mRNA (PMID 30077407)
- the compound inhibits the reaction [[Air Pollutants results in increased abundance of Particulate Matter] which results in increased expression of TNF mRNA] (PMID 20932730)
- [the compound co-treated with Estradiol] results in increased expression of TNNI2 mRNA (PMID 30077407)
- [the compound co-treated with Estradiol] results in increased expression of TPM3 mRNA (PMID 30077407)
- [the compound co-treated with Estradiol] results in increased expression of TRABD mRNA (PMID 30077407)
- the compound inhibits the reaction [Chlorpyrifos results in increased expression of TRP53 protein] (PMID 32120800)
- the compound inhibits the reaction [Malathion results in increased expression of TRP53 protein] (PMID 32120800)
- [the compound co-treated with Estradiol] results in decreased expression of TTC23 mRNA (PMID 30077407)
- [the compound co-treated with Estradiol] results in decreased expression of UBE2F mRNA (PMID 30077407)
- the compound inhibits the reaction [Hydrogen Peroxide results in decreased expression of UQCRC2 protein] (PMID 30316844)
- [the compound co-treated with Estradiol] results in increased expression of VCAN mRNA (PMID 30077407)
- [the compound co-treated with Estradiol] results in increased expression of WDFY1 mRNA (PMID 30077407)
- [the compound co-treated with Estradiol] results in increased expression of WDR1 mRNA (PMID 30077407)
- [the compound co-treated with Estradiol] results in increased expression of WFDC16 mRNA (PMID 30077407)

Effects on cell and tissue processes:
- the compound inhibits the reaction [Chlorpyrifos inhibits the reaction [Lipopolysaccharides results in increased B cell proliferation]], in Spleen, Cells, Cultured (PMID 32120800)
- the compound inhibits the reaction [Chlorpyrifos results in decreased cellular metabolic process], in Spleen, Cells, Cultured (PMID 32120800)
- the compound inhibits the reaction [Malathion results in decreased cellular metabolic process], in Spleen, Cells, Cultured (PMID 32120800)
- BMAL1 protein affects the reaction [the compound inhibits the reaction [Hydrogen Peroxide results in decreased cytochrome-c oxidase activity]], in Hepatocytes, Cells, Cultured, Mitochondria (PMID 30316844)
- the compound inhibits the reaction [Hydrogen Peroxide results in decreased cytochrome-c oxidase activity], in Hepatocytes, Cells, Cultured, Mitochondria (PMID 30316844)
- the compound inhibits the reaction [Ethanol affects fatty acid elongation, unsaturated fatty acid], in Liver (PMID 24498295)
- the compound results in decreased glucose homeostasis, in Serum (PMID 30077407)
- [the compound results in decreased glucose homeostasis] which results in decreased abundance of Blood Glucose, in Serum (PMID 30077407)
- the compound inhibits the reaction [[Malathion affects glutathione metabolic process] which results in decreased abundance of Glutathione], in T-Lymphocytes (PMID 32120800)
- the compound inhibits the reaction [Chlorpyrifos results in decreased glutathione peroxidase activity], in B-Lymphocytes (PMID 32120800)
- the compound inhibits the reaction [Malathion results in decreased glutathione peroxidase activity], in T-Lymphocytes (PMID 32120800)
- the compound inhibits the reaction [[Chlorpyrifos affects lipid catabolic process] which results in increased abundance of Malondialdehyde], in B-Lymphocytes (PMID 32120800)
- the compound inhibits the reaction [[Malathion affects lipid catabolic process] which results in increased abundance of Malondialdehyde], in T-Lymphocytes (PMID 32120800)
- the compound inhibits the reaction [Diethylhexyl Phthalate results in increased lipid import into cell], in Liver (PMID 37753369)
- the compound inhibits the reaction [Diethylhexyl Phthalate results in increased negative regulation of low-density lipoprotein particle clearance], in Blood, Serum (PMID 37753369)
- the compound results in increased negative regulation of organ growth, in Uterus (PMID 30077407)
- the compound affects negative regulation of stem cell differentiation, in Embryonic Stem Cells, Cell Line (PMID 22279137)
- the compound inhibits the reaction [Diethylhexyl Phthalate results in increased polysaccharide localization], in Liver (PMID 37753369)
- the compound inhibits the reaction [Diethylhexyl Phthalate results in increased positive regulation of connective tissue replacement involved in inflammatory response wound healing], in Kidney (PMID 37734331)
- the compound inhibits the reaction [Diethylhexyl Phthalate results in increased positive regulation of inflammatory response], in Kidney (PMID 37734331)
- the compound inhibits the reaction [Estradiol results in increased positive regulation of organ growth], in Uterus (PMID 30077407)
- the compound inhibits the reaction [Diethylhexyl Phthalate results in increased positive regulation of triglyceride biosynthetic process], in Blood, Serum (PMID 37753369)
- the compound inhibits the reaction [[Chlorpyrifos affects reactive oxygen species metabolic process] which results in increased abundance of Hydroxyl Radical], in B-Lymphocytes (PMID 32120800)
- the compound inhibits the reaction [[Malathion affects reactive oxygen species metabolic process] which results in increased abundance of Hydroxyl Radical], in T-Lymphocytes (PMID 32120800)
- the compound inhibits the reaction [Ethanol affects regulation of bile acid biosynthetic process], in Liver (PMID 24498295)
- the compound inhibits the reaction [Ethanol affects regulation of response to stress], in Liver (PMID 24498295)
- the compound inhibits the reaction [Chlorpyrifos results in decreased superoxide dismutase activity], in B-Lymphocytes (PMID 32120800)
- the compound inhibits the reaction [Malathion results in decreased superoxide dismutase activity], in T-Lymphocytes (PMID 32120800)
- the compound inhibits the reaction [Ethanol affects tetrahydrofolate biosynthetic process], in Liver (PMID 24498295)

Compound: Polyphenols (MeSH D059808)
